Reaction: (2R,5R)-isopulegone + NADP(+) = (R)-pulegone + NADPH
Not balanced or not checked.

The same reaction in each source database:
- ModelSEED: NADP + H+ + (+)-cis-Isopulegone = NADPH + Pulegone

Names: RXN-5162.c

Source identifiers: ModelSEED rxn24056
MetaNetX MNXR176875
